Signed pathway graph from Reactome. Organism: Homo sapiens.

- electron activates or gives rise to (+) PGI2; Thromboxane A2
- Arachidonate activates or gives rise to (+) PGG2
- O2 activates or gives rise to (+) PGG2
- PGG2 activates or gives rise to (+) Prostaglandin H2; H2O
- Prostaglandin H2 activates or gives rise to (+) PGI2; Prostaglandin E2; Thromboxane A2
- PGHS2 homodimer activates or gives rise to (+) H2O
- PTGES3 activates or gives rise to (+) Prostaglandin E2
- PTGIS activates or gives rise to (+) PGI2
- UniProt:P24557 TBXAS1 subunit 1 533 1-533 activates or gives rise to (+) Thromboxane A2

Genes (3): PTGES3, PTGIS, TBXAS1

Pathway: Prostanoid hormones